Immunoregulatory Role of the Signal Regulatory Protein Family and CD47 Signaling Pathway in Type 1 Diabetes
The Immunoregulatory Role of the Signal Regulatory Protein Family and CD47 Signaling Pathway in Type 1 Diabetes. Robert C. Sharp, et al. Front Immunol. 2021;12:739048. PMC8481641, F4

Potential clinical therapeutics targeting SIRPs and CD47 for type 1 diabetes prevention or suspension. Immunotherapies could be utilized to increase the expression of SIRPγ and/or CD47 on primary T cells for adoptive cell therapies or CD47 on stem cell-derived β-cells or islets before transplant to attenuate the magnitude of recurrent autoimmunity. Red Text Box: Expected Decrease; Green Text Box: Expected Increase.

Automatic matches of the figure's words to Homo sapiens gene names (unchecked): CD47, MCL1, SIRPA
